transmembrane protein 91
KEGG ortholog K23904
Symbol: TMEM91

Functional classification
KEGG Orthology (KO) > Brite Hierarchies > Protein families: signaling and cellular processes > Transporters
Transporters > Other transporters > Accessory factors involved in transport

Genes in model organisms
Homo sapiens (human): TMEM91
Mus musculus (house mouse): Tmem91
Rattus norvegicus (rat): Tmem91
Danio rerio (zebrafish): tmem91

Cross-references
TC: 8.A.58.2.3

References
Sallman Almen M et al. The dispanins: a novel gene family of ancient origin that contains 14 human members. PLoS One 7:e31961 (2012) doi:10.1371/journal.pone.0031961
